RBMY2FP (Homo sapiens): relations recorded in Comparative Toxicogenomics Database

RBMY2FP is affected by 2,3,7,8-tetrachlorodibenzodioxine [PMID 29704546]; CH-223191 [PMID 29704546].